Organism: Homo sapiens
Source: CORUM
Purification: affinity chromatography technology; cosedimentation through density gradient
Reference: PMID 11713266

Subunits (2):
- PRMT5 (protein arginine methyltransferase 5): Protein arginine N-methyltransferase 5
- CLNS1A (chloride nucleotide-sensitive channel 1A): Methylosome subunit pICln

Complex: 20S methyltransferase core complex
The methylation of Sm proteins by the methylosome directs Sm proteins to the SMN complex for assembly into snRNP core particles and thus the methylosome can regulate snRNP assembly.
Synonyms: methylosome
Functions: protein binding; cytoplasm; protein methylation; protein-containing complex assembly
